Organism: Pseudomonas aeruginosa PAO1
General function: Coenzyme transport and metabolism
Specific function: Catalyzes the oxidation of either pyridoxine 5'- phosphate (PNP) or pyridoxamine 5'-phosphate (PMP) into pyridoxal 5'-phosphate (PLP)

## Metabolites
Ammonia; Ammonium; Hydrogen peroxide; Oxygen; Pyridoxal; Pyridoxal 5'-phosphate; Pyridoxamine; Pyridoxamine 5'-phosphate; Pyridoxine; Pyridoxine 5'-phosphate; Water

## Gene Ontology
Function: binding; catalytic activity; FMN binding; nucleotide binding; oxidoreductase activity; oxidoreductase activity, acting on the CH-NH2 group of donors; oxidoreductase activity, acting on the CH-NH2 group of donors, oxygen as acceptor; pyridoxamine-phosphate oxidase activity
Process: metabolic process; oxidation reduction; pyridoxine biosynthetic process; pyridoxine metabolic process; small molecule metabolic process; vitamin B6 metabolic process; vitamin metabolic process; water-soluble vitamin metabolic process

Protein: Pyridoxine/pyridoxamine 5'-phosphate oxidase (pdxH, PA1049); also called PNP/PMP oxidase, PNPOx, Pyridoxal 5'-phosphate synthase